Curated chemical-gene interactions, Comparative Toxicogenomics Database
Organism: Homo sapiens

The compound results in increased phosphorylation of protein:
- MAPT (PMID 28734998)

Interactions in context:
- the compound affects the phosphorylation of and results in increased activity of GSK3B protein (PMID 28734998)
- 2-thio(3-iodobenzyl)-5-(1-pyridyl)-(1,3,4)oxadiazole inhibits the reaction [the compound affects the phosphorylation of and results in increased activity of GSK3B protein] (PMID 28734998)
- 2-thio(3-iodobenzyl)-5-(1-pyridyl)-(1,3,4)oxadiazole inhibits the reaction [the compound results in increased phosphorylation of MAPT protein] (PMID 28734998)
- Acetylcysteine inhibits the reaction [the compound results in increased phosphorylation of MAPT protein] (PMID 28734998)

Effects on cell and tissue processes:
- the compound results in increased positive regulation of reactive oxygen species biosynthetic process, in Neural Stem Cells, Cell Line, Tumor (PMID 28734998)

Compound: 1,2-diacetylbenzene (MeSH C048792)
